Caption: The complementary signaling cascade pathway inhibition of pertuzumab given in conjunction with trastuzumab. HER2 and HER3 are transmembrane proteins with associated tyrosine kinases. They each have multiple binding sites, which are denoted, only slightly disparate with regard to sub-units #2 and #4. Homodimerization and heterodimerization both result in tyrosine kinase activation with the subsequent signaling cascade. Trastuzumab binds to domain IV of HER2 that designates its major difference from Pertuzumab, which binds to domain II of HER3.
Paper: Pertuzumab in Combination with Trastuzumab and Chemotherapy in the Treatment of HER2-Positive Metastatic Breast Cancer: Safety, Efficacy, and Progression Free Survival. Joseph J Maly, et al. Breast Cancer (Auckl). 2014;8:81-88. PMC4022699, F1
Pathway figure: Complementary signaling cascade pathway inhibition of pertuzumab given in conjunction with trastuzumab
